Mir29b-1: innate immunity interactions
Curated in InnateDB. Organism: Mus musculus.

Ifng interacts with Mir29b-1 (transcriptional regulation; Mir29b-1 dna, Ifng rna). enzymatic study, epithelial cell, embryonic kidney cell line, PMID 21785411
Nfkb1 interacts with Mir29b-1 (physical association; Mir29b-1 dna). chromatin immunoprecipitation assay, T cell, PMID 21785411
Rel interacts with Mir29b-1 (physical association; Mir29b-1 dna). chromatin immunoprecipitation assay, T cell, PMID 21785411